# Precocene I
KEGG compound C09017
Also called: Precocene 1

## Properties
* Formula: C12H14O2
* Exact mass: 190.0994
* Mol weight: 190.24

## Classification
* Lipids > PK  Polyketides > PK13 Aromatic polyketides > PK1311 Benzopyranoids

## Cross-references
* CAS: 17598-02-6
* PubChem: 11209
* ChEBI: 8368
* KNApSAcK: C00002439
* J-GLOBAL: J4.080K
